# coniferin beta-glucosidase
EC 3.2.1.126
Class: Hydrolases > Glycosylases > Glycosidases, i.e. enzymes that hydrolyse O- and S-glycosyl compounds
Systematic name: coniferin beta-D-glucosidase
Also called: coniferin-hydrolyzing beta-glucosidase

[Reaction]
- coniferin + H2O = D-glucose + coniferol

[Reactions in KEGG]
- Syringin + H2O <=> Sinapyl alcohol + D-Glucose (R03604)
- 4-Hydroxycinnamyl alcohol 4-D-glucoside + H2O <=> 4-Coumaryl alcohol + D-Glucose (R04006)
- Coniferin + H2O <=> Coniferyl alcohol + D-Glucose (R02595)

[Substrates]
- coniferin; H2O

[Products]
- D-glucose; coniferol

[Pathways]
- Phenylpropanoid biosynthesis (map00940)
- Biosynthesis of secondary metabolites (map01110)

[Comment]
- Also hydrolyses syringin, 4-cinnamyl alcohol beta-glucoside and, more slowly, some other aryl beta-glycosides. A plant cell-wall enzyme involved in the biosynthesis of lignin.

[Orthologs]
- coniferin beta-glucosidase (K28924)

[History]
- EC 3.2.1.126 created 1989

[References]
- Hosel W et al. Characterization of beta-glucosidase isoenzymes possibly involved in lignification from chick pea (Cicer arietinum L.) cell suspension cultures. Eur J Biochem 84:487-92 (1978) PMID:25181
- Marcinowski S and Grisebach H. Enzymology of lignification. Cell-wall bound beta-glucosidase for coniferin from spruce (Picea abies) seedlings. Eur J Biochem 87:37-44 (1978) PMID:27355
